MNXR197961: 17-O-acetylnorajmaline:NADP+ oxidoreductase

Reaction: 17-O-acetylnorajmaline + NADP(+) = (2R)-1,2-dihydrovomilenine + 2 H(+) + NADPH
Mass and charge balanced.
EC numbers: 1.3.1.73 (1,2-dihydrovomilenine 19,20-reductase)

The same reaction in each source database:
- KEGG R05879 (17-O-acetylnorajmaline:NADP+ oxidoreductase): 17-O-Acetylnorajmaline + NADP+ <=> 1,2-Dihydrovomilenine + NADPH + H+
- Rhea 12320: 17-O-acetylnorajmaline + NADP(+) = (2R)-1,2-dihydrovomilenine + NADPH + 2 H(+)
- ModelSEED rxn04109 (17-O-acetylnorajmaline:NADP+ oxidoreductase; 1,2-dihydrovomilenine reductase; R05879): NADP + 17-O-Acetylnorajmaline = NADPH + 2 H+ + 1,2-Dihydrovomilenine
